MNXR204393: reaction in the MetaNetX namespace

Reaction: carbamazepine (MNXM5653) [side 1] = carbamazepine (MNXM5653) [side 2]
Mass and charge balanced. Transport between compartments.
Compounds:
- carbamazepine (MNXM5653; chebi:3387), C15H12N2O, charge 0, SMILES NC(=O)N1C2=C(C=CC=C2)C=CC2=C1C=CC=C2

The same reaction in each source database:
- VMH CBZte: Carbamazepine [cytosol] => Carbamazepine [extracellular]
- VMH CBZtepp: Carbamazepine [cytosol] => Carbamazepine [periplasm]
- VMH CBZtex: Carbamazepine [extracellular] => Carbamazepine [periplasm]
